Pathway figure: Corona Virus Disease 2019 (COVID-19) as a System-Level Infectious Disease With Distinct Sex Disparities
Paper: Corona Virus Disease 2019 (COVID-19) as a System-Level Infectious Disease With Distinct Sex Disparities. Modjtaba Emadi-Baygi, et al. Front Immunol. 2021;12:778913. PMC8667725, F4
Possible Homo sapiens genes, matched automatically to the figure's text: ACE2, TF, VWF, TLR4, ADAMTS13, LPA, PLG

Caption: Interactions between the components of the immune system and coagulation cascades that induce thrombosis in COVID-19. In brief, the SARS-CoV-2 infection triggers an inflammatory response in the alveolar lumen by macrophages and neutrophils. Overexpression of PAI-1 and its interaction with TLR4 induce the IL-6 expression and STAT3 activation in the lung of COVID-19 patients. Subsequent production of inflammatory cytokines such as IL-1β, IL-8, IL-6, and TNF-α causes neutrophils to be recruited and release Neutrophil Extracellular Traps (NETs). NETs directly activate factor XII, thereby activating the contact-dependent clotting pathway. The PAR-1 receptor mediates cytokine-dependent Tissue Factor (TF) activation, which stimulates the STAT3/PAI-1 complex in blood’s monocytes and enhances inflammatory cytokine production leading to extrinsic coagulation cascade activation and thrombosis formation. Moreover, inflammatory cytokine in combination with the direct binding of SARS-CoV-2 to the endothelial cells triggers Von Willebrand Factor (VWF) secretion cleaved by ADAMTS13 to the regular size. Activated TF/VWF/FVIII complex in cooperation with NETs recruits platelets to adhere to endothelial surfaces and provoke intrinsic coagulation cascades. Altogether these events ultimately driving thrombin formation from circulating prothrombin, which cleaves fibrinogen to fibrin and stimulates thrombosis formation. Besides, suppression of endothelial enzymes and Plasminogen Activators (tPA/uPA) would aggravate the coagulopathy state by preventing effective fibrinolysis. Both tPA and uPA participate in the normal coagulation-plasmin-fibrin pathway, can be inhibited by PAI-1/HIF-1α in severe COVID-19 patients with ARDS.
